MNXR156536: Lipopolysaccharide with a long O-antigenconsisting of 15 repeat unitsgroup O:4 export

Reaction: Periplasmic lipopolysaccharide group O:XX with a long O antigen polysaccharide (MNXM1092150) [side 1] = Periplasmic lipopolysaccharide group O:XX with a long O antigen polysaccharide (MNXM1092150) [side 2]
Mass and charge balanced. Transport between compartments.
Compounds:
- Periplasmic lipopolysaccharide group O:XX with a long O antigen polysaccharide (MNXM1092150; biggM:LPS4__L)

The same reaction in each source database:
- BiGG EX_LPS4__L_e (Lipopolysaccharide with a long O-antigenconsisting of 15 repeat unitsgroup O:4 export): Periplasmic lipopolysaccharide group O:XX with a long O antigen polysaccharide [model boundary] = Periplasmic lipopolysaccharide group O:XX with a long O antigen polysaccharide [extracellular]
- BiGG LPS4TL (Lipopolysaccharide with long O-antigen consisting of 25 repeat units group O:4 lpt translocase via ATP binding cassette): Periplasmic lipopolysaccharide group O:XX with a long O antigen polysaccharide [extracellular] = Periplasmic lipopolysaccharide group O:XX with a long O antigen polysaccharide [periplasm]
